A KEGG ortholog group

[Reactions catalysed]
- Diphosphate + Oxaloacetate <=> Orthophosphate + Phosphoenolpyruvate + CO2 (R00346)

[Pathways]
- Pyruvate metabolism (map00620)
- Metabolic pathways (map01100)

[Functional classification]
- Enzymes > 4. Lyases > 4.1  Carbon-carbon lyases > 4.1.1  Carboxy-lyases > 4.1.1.38  this ortholog

This ortholog is phosphoenolpyruvate carboxykinase (diphosphate).
KEGG ortholog K20370
Symbol: PEPCK
EC: 4.1.1.38

[Cross-references]
- GO: 0030585

[References]
- Chiba Y et al. Discovery of PPi-type Phosphoenolpyruvate Carboxykinase Genes in Eukaryotes and Bacteria. J Biol Chem 290:23960-70 (2015) doi:10.1074/jbc.M115.672907
